OptFlux repository model iCA1273: GlycolysisGluconeogenesis
Organism: an organism that the file does not name
22 reactions and 33 genes.

1. enolase (ENO), EC 4.2.1.11
   D Glycerate 2 phosphate ⇌ H2O + Phosphoenolpyruvate  (cytosol)
   Genes: ECW_m2988

2. pyruvate kinase (PYK), EC 2.7.1.40
   ADP + H+ + Phosphoenolpyruvate → ATP + Pyruvate  (cytosol)
   Genes: ECW_m2029 or ECW_m1843

3. pyruvate dehydrogenase (PDH), EC 1.2.1, 1.2.1.51, 1.2.4.1
   CoA + NAD+ + Pyruvate → Acetyl CoA + CO2 + Nicotinamide adenine dinucleotide reduced  (cytosol)
   Genes: ECW_m0111 and ECW_m0112 and ECW_m0113

4. phosphoenolpyruvate synthase (PPS), EC 2.7.9.2
   ATP + H2O + Pyruvate → AMP + 2 H+ + Phosphoenolpyruvate + Phosphate  (cytosol)
   Genes: ECW_m1871

5. Glucose 1 phosphatase (G1PPpp), EC 3.1.3.10
   D Glucose 1 phosphate + H2O → D Glucose + Phosphate  (periplasm)
   Genes: ECW_m1112

6. phosphoglycerate mutase (PGM), EC 5.4.2.1, 5.4.2.11, 5.4.2.12
   D Glycerate 2 phosphate ⇌ 3 Phospho D glycerate  (cytosol)
   Genes: ECW_m3891 or ECW_m4757 or ECW_m0810

7. phosphoglycerate kinase (PGK), EC 2.7.2.3
   3 Phospho D glycerate + ATP ⇌ 3 Phospho D glyceroyl phosphate + ADP  (cytosol)
   Genes: ECW_m3181

8. glyceraldehyde 3 phosphate dehydrogenase (GAPD), EC 1.2.1.12, 1.2.1.59
   Glyceraldehyde 3 phosphate + NAD+ + Phosphate ⇌ 3 Phospho D glyceroyl phosphate + H+ + Nicotinamide adenine dinucleotide reduced  (cytosol)
   Genes: ECW_m1545 or ECW_m1948

9. fructose 6 phosphate aldolase (F6PA), EC 4.1.2
   D Fructose 6 phosphate ⇌ Dihydroxyacetone + Glyceraldehyde 3 phosphate  (cytosol)
   Genes: ECW_m0883 or ECW_m4303

10. fructose bisphosphate aldolase (FBA), EC 4.1.2.13
   D Fructose 1 6 bisphosphate ⇌ Dihydroxyacetone phosphate + Glyceraldehyde 3 phosphate  (cytosol)
   Genes: ECW_m2298 or ECW_m1942 or ECW_m3180

11. triose phosphate isomerase (TPI), EC 5.3.1.1
   Dihydroxyacetone phosphate ⇌ Glyceraldehyde 3 phosphate  (cytosol)
   Genes: ECW_m4271

12. fructose bisphosphatase (FBP), EC 3.1.3.11
   D Fructose 1 6 bisphosphate + H2O → D Fructose 6 phosphate + Phosphate  (cytosol)
   Genes: ECW_m4277 or ECW_m4593

13. phosphofructokinase (PFK), EC 2.7.1.11
   ATP + D Fructose 6 phosphate → ADP + D Fructose 1 6 bisphosphate + H+  (cytosol)
   Genes: ECW_m4268 or ECW_m1892

14. glucose 6 phosphate isomerase (PGI), EC 5.3.1.9
   D Glucose 6 phosphate ⇌ D Fructose 6 phosphate  (cytosol)
   Genes: ECW_m4388

15. glucose 6 phosphate phosphatase (G6PP), EC 3.1.3.58, 3.1.3.9
   D Glucose 6 phosphate + H2O → D Glucose + Phosphate  (cytosol)
   Genes: ECW_m0880

16. hexokinase D glucoseATP (HEX1), EC 2.7.1.1, 2.7.1.2
   ATP + D Glucose → ADP + D Glucose 6 phosphate + H+  (cytosol)
   Genes: ECW_m2621

17. 1 4 alpha glucan branching enzyme glycogen bglycogen (GLBRAN2), EC 2.4.1.18
   glycogen → branching glycogen  (cytosol)
   Genes: ECW_m3692

18. glycogen phosphorylase (GLCP2), EC 2.4.1.1
   branching glycogen + Phosphate → D Glucose 1 phosphate  (cytosol)
   Genes: ECW_m3675 or ECW_m3688

19. glucose 1 phosphate adenylyltransferase (GLGC), EC 2.7.7.27
   ATP + D Glucose 1 phosphate + H+ → ADPglucose + Diphosphate  (cytosol)
   Genes: ECW_m3690

20. glycogen synthase ADPGlc (GLCS1), EC 2.4.1.21
   ADPglucose → ADP + glycogen + H+  (cytosol)
   Genes: ECW_m3689

21. glycogen phosphorylase (GLCP)
   glycogen + Phosphate → D Glucose 1 phosphate  (cytosol)
   Genes: ECW_m3688 or ECW_m3675

22. glycogen debranching enzyme bglycogen glycogen (GLDBRAN2), EC 2.4.1.18
   branching glycogen → glycogen  (cytosol)
   Genes: ECW_m3691